Reaction: H2O + S-(beta-Ethoxy-alpha-D-hydroxybutyryl)glutathione <-> Reduced glutathione + beta-Ethoxy-alpha-D-hydroxybutyrate (SABIO-RK)

Rattus norvegicus: hydroxyacylglutathione hydrolase (EC 3.1.2.6), Hagh (O35952). Source: Demonstration of glyoxalase II in rat liver mitochondria. Partial purification and occurrence in multiple forms (PMID 3382669).
  - H2O + S-(beta-Ethoxy-alpha-D-hydroxybutyryl)glutathione => Reduced glutathione + beta-Ethoxy-alpha-D-hydroxybutyrate; tissue liver; rate law Michaelis-Menten; pH 7.2, 20 °C; Vmax 0.0005383 ± 0.0001328 mol s^-1 g^-1, Km(S-(beta-Ethoxy-alpha-D-hydroxybutyryl)glutathione) 4.4e-05 M, concentration(S-(beta-Ethoxy-alpha-D-hydroxybutyryl)glutathione) 5e-05 to 0.0004 M
  - S-(beta-Ethoxy-alpha-D-hydroxybutyryl)glutathione + H2O => beta-Ethoxy-alpha-D-hydroxybutyrate + Reduced glutathione; tissue liver; rate law Michaelis-Menten; pH 7.2, 20 °C; concentration(S-(beta-Ethoxy-alpha-D-hydroxybutyryl)glutathione) 5e-05 to 0.0004 M, Vmax 0.0008 ± 0.0001943 mol s^-1 g^-1, Km(S-(beta-Ethoxy-alpha-D-hydroxybutyryl)glutathione) 4.8e-05 M
  - H2O + S-(beta-Ethoxy-alpha-D-hydroxybutyryl)glutathione => beta-Ethoxy-alpha-D-hydroxybutyrate + Reduced glutathione; tissue liver; rate law Michaelis-Menten; pH 7.2, 20 °C; Vmax 0.0003017 ± 4.667e-05 mol s^-1 g^-1, concentration(S-(beta-Ethoxy-alpha-D-hydroxybutyryl)glutathione) 5e-05 to 0.0004 M, Km(S-(beta-Ethoxy-alpha-D-hydroxybutyryl)glutathione) 5e-05 M